Organism: Homo sapiens

Ligands in cell-cell communication lists:
TSLP (Thymic stromal lymphopoietin): listed by CellChatDB v2, CellPhoneDB v5, ICELLNET v2; IL2 signalling; secreted signaling; KEGG: hsa04060; ligand-receptor; Cytokine: type 1; PMID 11418668
[this receptor] (Cytokine receptor-like factor 2): listed by CellPhoneDB v5; receptor-receptor

Receptor: IL7R+CRLF2